# The Brucella Omp2 Porin (B-Omp2) Family (TC 1.B.64)

Transporter Classification Database family. Class 1: Channels/Pores; subclass 1.B: β-Barrel Porins.

In Brucella abortus, a gene encoding a major cell envelope protein, omp2, is duplicated within a short segment of the large chromosomal DNA (Marquis and Ficht 1993). The genes, omp2a or omp2b, were expressed in Escherichia coli. Both gene products localized to the outer membrane. Initial rates of transport of [14C]maltose and growth rates in the presence of maltodextrins of defined size indicated an increased hydrophilic permeability of transformants expressing omp2a. These cells grow on maltotetraose, molecular mass of 667 Da. Activity consistent with the formation of pores has been demonstrated in transformants expressing both genes, but Omp2a forms trimers while Omp2b forms monomers (Mobasheri et al. 1997; Roussel et al. 2012; Jain et al. 2014) . A 16 stranded beta barrel porin has been proposed (Paquet et al. 2000).

The generaiized reaction demonstrated for Brucella Omp2a is:

Sugars (out) → Sugars (in).